9-deaza-9-(3-thienylmethyl)guanine
organism not stated, Comparative Toxicogenomics Database, MeSH C076778

9-deaza-9-(3-thienylmethyl)guanine results in decreased activity of protein:
- PNP (PMID 1530667)

Interactions in context:
- 9-deaza-9-(3-thienylmethyl)guanine inhibits the reaction [[PNP protein co-treated with Dithiothreitol co-treated with Inosine] results in increased reduction of Arsenates] (PMID 12730608)
